# Translation regulation
Organism: Homo sapiens
Source: UniProt keyword, keyword

Members (130):
- ABCE1, AGO1, AGO2, AGO3, AGO4, AKT1, AKT2, ALKBH1, BOLL, BZW1, BZW2, CASC3, CNOT1, CNOT10, CNOT11, CNOT2, CNOT3, CNOT6, CNOT6L, CNOT7, CNOT8, CNOT9, CPEB1, CPEB2, CPEB3, CTIF, DAP, DAPK1, DAPK3, DAZL, DDX25, DDX3X, DHX36, DHX9, DNAJC3, EIF2A, EIF2AK3, EIF2AK4, EIF2S1, EIF4A3, EIF4E, EIF4E1B, EIF4E2, EIF4E3, EIF4EBP1, EIF4EBP2, EIF4EBP3, EIF4ENIF1, EIF4G1, EIF4G2
- EIF4G3, EPRS1, FMR1, GAPDH, GCN1, GEMIN5, HABP4, HBS1L, HRURF, HTATIP2, IFRD2, IGF2BP1, IGF2BP2, IGF2BP3, IMPACT, KBTBD8, KLHL25, LARP1, LARP4B, LARP6, LSM14A, LSM14B, MAGOH, MIEF1, MIF4GD, MKNK1, MKNK2, MRPS27, MTG1, MTG2, NANOS1, NANOS2, NANOS3, NCBP1, NCBP2, NCK1, NCK2, NEURL1, NGDN, NIBAN1, PA2G4, PAIP1, PAIP2, PAIP2B, PELO, PIWIL1, PIWIL2, PIWIL3, PIWIL4, PKM
- POLDIP3, PPP1R15A, PPP1R15B, PRKCH, PTCD3, PUM1, PUM2, PYM1, QKI, RACK1, RBM24, RBM8A, RGS2, RPL13A, RPS3, RPS6KB1, SAMD4A, SARNP, SCRIB, SERBP1, SYNCRIP, TACO1, TARBP2, TNRC6A, TNRC6B, TNRC6C, UNK, ZNF385A, ZNF598, ZNF706